Regulon: PdxR2 regulon
Species: Enterobacter sp. 638
Database: RegPrecise 3
Biological process: Pyridoxine/pyridoxal homeostasis
Effector: Pyridoxal-5-phosphate
Regulator family: GntR/MocR
Regulator locus tag: Ent638_4213
Regulog: PdxR2 - Enterobacteriales
Regulator type: Transcription factor
Size: 4 genes in 2 operons
Method: comparative genomics reconstruction; positions are relative to the first gene's start codon

Regulated operons:
Operon pdxR2-COG0518
  Sites: ATTGTCCTAGGCTAAA at -36 (score 5.3); TTTGAACCAGGTCAAT at -14 (score 4.1)
  pdxR2 (Ent638_4213): Predicted transcriptional regulator of pyridoxine metabolism, GntR/MocR family
  COG0518 (Ent638_4214): Putative glutamine amidotransferase-like protein
Operon COG0325-pdxK
  Sites: ATTGACCTGGTTCAAA at -71 (score 4.1); TTTAGCCTAGGACAAT at -49 (score 5.3)
  COG0325 (Ent638_4212): Predicted pyridoxal phosphate-dependent enzyme, YBL036C type
  pdxK (Ent638_4211): Pyridoxal kinase (EC 2.7.1.35)
